CellML model, repository biosimulations/biosimulations-physiome: Guyton Model: Angiotensin

Publication: PMID 4334846

This CellML model has been validated. Due to the differences between procedural code (in this case C-code) and declarative languages (CellML), some aspects of the original model were not able to be encapsulated by the CellML model (such as the damping of variables). This may effect the transient behaviour of the model, however the steady-state behaviour would remain the same. The equations in this file and the steady-state output from the model conform to the results from the MODSIM program.
Arthur Guyton (1919-2003) was an American physiologist who became famous for his 1950s experiments in which he studied the physiology of cardiac output and its relationship with the peripheral circulation. The results of these experiments challenged the conventional wisdom that it was the heart itself that controlled cardiac output. Instead Guyton demonstrated that it was the need of the body tissues for oxygen which was the real regulator of cardiac output. The "Guyton Curves" describe the relationship between right atrial pressures and cardiac output, and they form a foundation for understanding the physiology of circulation.
The Guyton model of fluid, electrolyte, and circulatory regulation is an extensive mathematical model of human circulatory physiology, capable of simulating a variety of experimental conditions, and contains a number of linked subsystems relating to circulation and its neuroendocrine control.
This is a CellML translation of the Guyton model of the regulation of the circulatory system. The complete model consists of separate modules each of which characterise a separate physiological subsystems. The Circulation Dynamics is the primary system, to which other modules/blocks are connected. The other modules characterise the dynamics of the kidney, electrolytes and cell water, thirst and drinking, hormone regulation, autonomic regulation, cardiovascular system etc, and these feedback on the central circulation model. The CellML code in these modules is based on the C code from the programme C-MODSIM created by Dr Jean-Pierre Montani.
This particular CellML model describes the control functions of angiotensin, beginning with the control of angiotensin formation by the kidneys in response to changes in the rate of flow of fluid in the renal tubules at the macula densa (MDFLW), and extending through a series of curve-fitting and sensitivity controlled equations to determine the multiple feedback effects of angiotensin to control the various aspects of circulatory function.
There are several publications referring to the Guyton model. One of these papers is cited below:
Circulation: Overall Regulation, A.C. Guyton, T.G. Coleman, and H.J. Granger, 1972, Annual Review of Physiology , 34, 13-44. PubMed ID: 4334846

Component angiotensin
  values: MDFLW = 1.00051 L per minute
Component instantaneous_angiotensin_formation
  MDFLW3 = MDFLW
  ANGSCR = {1 / (1 + (MDFLW3 - 1) * 72) if MDFLW3 > 1; otherwise 10 - 9 / (1 + (1 - MDFLW3) * 8)}
Component time_delayed_angiotensin_formation
  values: ANX1 = 0
  ANX = (ANGSCR - 1) * ANXM
  d(ANX1)/dtime = (ANX - ANX1) / ANV
Component total_angiotensin_formation
  ANPRT = (ANGSCR + ANX1) * REK
  ANPR = {1e-05 if ANPRT < 1e-05; otherwise ANPRT}
Component artificial_angiotensin_formation
  ANPR1 = {ANGKNS if ANGKNS > 0; otherwise ANPR + ANGINF}
Component angiotensin_concentration
  values: ANC = 0.859476
  d(ANC)/dtime = (ANPR1 - ANC) / ANT
Component general_angiotensin_multiplier
  ANM = ANMUL - (ANMUL - 1) / ((ANMLL - 1) / (ANMLL - ANMUL) * (ANC - 1) * ANCSNS + 1)
Component angiotensin_effect_on_circulation
  ANU1 = (ANM - 1) * ANUM + 1
  ANU = {ANULL if ANU1 < ANULL; otherwise ANU1}
Component angiotensin_effect_on_venous_constriction
  ANUVN = (ANU - 1) * ANUVM + 1
Component parameter_values
  values: ANXM = 0, ANV = 5000 minute, REK = 1, ANGINF = 0, ANGKNS = 0, ANT = 12 minute, Z12 = 5, ANMUL = 1.8, ANMLL = 0.7, ANCSNS = 0.4, ANULL = 0.8, ANUM = 6, ANUVM = 0